MNXR190890: Deoxycytidine kinase, nuclear (UTP)

Reaction: UTP (MNXM1101474) + 2'-deoxycytidine (MNXM704) = UDP (MNXM1102128) + H(+) (MNXM1) + dCMP (MNXM266)
Mass and charge balanced.
Compounds:
- UTP (MNXM1101474; chebi:46398), C9H11N2O15P3, charge -4, SMILES O=C1C=CN([C@@H]2O[C@H](COP(=O)([O-])OP(=O)([O-])OP(=O)([O-])[O-])[C@@H](O)[C@H]2O)C(=O)N1
- 2'-deoxycytidine (MNXM704; chebi:15698), C9H13N3O4, charge 0, SMILES NC1=NC(=O)N([C@H]2C[C@H](O)[C@@H](CO)O2)C=C1
- UDP (MNXM1102128; chebi:58223), C9H11N2O12P2, charge -3, SMILES O=C1C=CN([C@@H]2O[C@H](COP(=O)([O-])OP(=O)([O-])[O-])[C@@H](O)[C@H]2O)C(=O)N1
- H(+) (MNXM1; mnx:PROTON), H, charge 1, SMILES [H+]
- dCMP (MNXM266; chebi:57566), C9H12N3O7P, charge -2, SMILES NC1=NC(=O)N([C@H]2C[C@H](O)[C@@H](COP(=O)([O-])[O-])O2)C=C1
EC numbers: 2.7.1.74 (deoxycytidine kinase)

The same reaction in each source database:
- BiGG DCK2n (Deoxycytidine kinase, nuclear (UTP)): H+ + UDP C9H11N2O12P2 + DCMP C9H12N3O7P = Deoxycytidine + UTP C9H11N2O15P3
- MetaCyc RXN-14100: 2'-deoxycytidine + UTP = dCMP + UDP + H+
- Rhea 46036: 2'-deoxycytidine + UTP = dCMP + UDP + H(+)
- ModelSEED rxn36689 (Ara-C kinase; 2'-deoxycytidine kinase; DEOXYCYTIDINE-KINASE-RXN.c.metaexp.UDP_UTP; NTP:deoxycytidine 5'-phosphotransferase; arabinofuranosylcytosine kinase; deoxycytidine kinase; deoxycytidine kinase (phosphorylating); deoxycytidine-cytidine kinase): UTP + Deoxycytidine = UDP + H+ + dCMP
- VMH DCK2n: UTP + Deoxycytidine => h + dCMP + UDP
